CD8A (CD8a molecule)
Signalling relations curated in SPIKE. Organism: Homo sapiens.

- Interacts with: LCK [PMID 16818755]; LAT [PMID 10562325]